H2-Q7 (MGI:MGI:95936)
GO-CAM causal activity model. Organism: Mus musculus.

Annotated activities:
- H2-Q7 acts causally upstream of or within embryo implantation [PMID 10208972]
- H2-Q7 acts causally upstream of or within cellular response to type II interferon [PMID 9746747]